MNXR122817: RXN-944.c

Reaction: a reduced two electron carrier (MNXM36) + (3-methylphenyl)itaconyl-CoA (MNXM9417) = Acceptor (MNXM8975) + (3-methylbenzyl)succinyl-CoA (MNXM9416)
Not balanced or not checked.
Compounds:
- a reduced two electron carrier (MNXM36; metacycM:Donor-H2), H4*, charge 0, SMILES [H][*]([H])([H])[H]
- (3-methylphenyl)itaconyl-CoA (MNXM9417; metacycM:3-METHYLPHENYLITACONYL-COA), C33H41N7O19P3S, charge -5, SMILES CC1=CC=CC(/C=C(\CC(=O)[O-])C(=O)SCCNC(=O)CCNC(=O)[C@H](O)C(C)(C)COP(=O)([O-])OP(=O)([O-])OC[C@H]2O[C@@H](N3C=NC4=C3N=CN=C4N)[C@H](O)[C@@H]2OP(=O)([O-])[O-])=C1
- Acceptor (MNXM8975; keggC:C00028)
- (3-methylbenzyl)succinyl-CoA (MNXM9416; metacycM:3-METHYLBENZYLSUCCINYL-COA), C33H43N7O19P3S, charge -5, SMILES CC1=CC=CC(CC(CC(=O)[O-])C(=O)SCCNC(=O)CCNC(=O)[C@H](O)C(C)(C)COP(=O)([O-])OP(=O)([O-])OC[C@H]2O[C@@H](N3C=NC4=C3N=CN=C4N)[C@H](O)[C@@H]2OP(=O)([O-])[O-])=C1

The same reaction in each source database:
- MetaCyc RXN-944: (3-methylbenzyl)succinyl-CoA + an oxidized electron carrier => (3-methylphenyl)itaconyl-CoA + a reduced two electron carrier
- ModelSEED rxn25570 (RXN-944.c): (3-methylbenzyl)succinyl-CoA + Acceptor = (3-methylphenyl)itaconyl-CoA + Donor-H2
